A KEGG ortholog group

[Pathways]
- Viral genome structure (map03230)
- Virion - Ebolavirus, Lyssavirus and Morbillivirus (map03265)

[Functional classification]
- KEGG Orthology (KO) > Brite Hierarchies > Viral protein families > Viral proteins
- KEGG Orthology (KO) > Brite Hierarchies > Viral protein families > Viral fusion proteins
- Viral proteins > -ssRNA viruses > Ebolavirus
- Viral fusion proteins > Class I fusion proteins > Filoviridae
- Virus entry [br03220.html] > Viral entry protein - human receptor protein interactions

Name of this ortholog: Ebolavirus envelope glycoprotein
KEGG ortholog K24534
Symbol: GP

[References]
- Volchkov VE et al. GP mRNA of Ebola virus is edited by the Ebola virus polymerase and by T7 and vaccinia virus polymerases. Virology 214:421-30 (1995) PMID:8553543
- Volchkov VE et al. Processing of the Ebola virus glycoprotein by the proprotein convertase furin. Proc Natl Acad Sci U S A 95:5762-7 (1998) PMID:9576958
